EC 4.2.3.127: beta-copaene synthase

Other names: Cop4
Class: Lyases (EC 4.-.-.-) > Carbon-oxygen lyases (EC 4.2.-.-) > Acting on phosphates (EC 4.2.3.-)
Reaction catalysed:
- (2E,6E)-farnesyl diphosphate = beta-copaene + diphosphate
Rhea reactions: (2E,6E)-farnesyl diphosphate = beta-copaene + diphosphate (RHEA:33111)
Comments:
- Isolated from the fungus Coprinus cinereus.
- The enzyme also forms (+)-delta-cadinene, beta-cubebene, (+)-sativene and traces of several other sequiterpenoids.
- beta-copaene is formed in the presence of Mg(2+) but not Mn(2+).
- See EC 4.2.3.13 EC 4.2.3.128 and EC 4.2.3.129.
Cofactors recorded on its proteins: Mg(2+) (9)
Pathways recorded on its proteins:
- Secondary metabolite biosynthesis; terpenoid biosynthesis (2)

Swiss-Prot proteins (9 in 7 organisms):
- Cananga odorata (Ylang-ylang tree) (Uvaria odorata): TPS2 (A0A7G5KLV1)
- Coniophora puteana (strain RWD-64-598) (Brown rot fungus): Copu2 (A0A5M3MFC0)
- Coprinopsis cinerea (strain Okayama-7 / 130 / ATCC MYA-4618 / FGSC 9003) (Inky cap fungus) (Hormographiella aspergillata): COP4 (A8NU13)
- Cyclocybe aegerita (Black poplar mushroom) (Agrocybe aegerita): Agr4 (A0A5Q0QP64)
- Postia placenta (strain ATCC 44394 / Madison 698-R) (Brown rot fungus) (Poria monticola): STS-10 (B8PD44), STS-01 (A0A348B779), STS-02 (A0A348B780)
- Psilocybe cubensis (Psychedelic mushroom) (Stropharia cubensis): cubA (A0A8H8CMW1)
- Xanthium strumarium (Rough cocklebur): TPS1 (A0A142BX70)
